MNXR202210: reaction in the MetaNetX namespace

Reaction: 9-hydroxy-octadecanoate + 1,2-di-(9Z-octadecenoyl)-sn-glycerol = 2-(9Z-octadecenoyl)-glycerol + 9-(9Z-octadecenoyloxy)-octadecanoate
Mass and charge balanced.
Compounds:
- 9-hydroxy-octadecanoate (MNXM104659; chebi:136286), C18H35O3, charge -1, SMILES CCCCCCCCCC(O)CCCCCCCC(=O)[O-]
- 1,2-di-(9Z-octadecenoyl)-sn-glycerol (MNXM741599; chebi:52333), C39H72O5, charge 0, SMILES CCCCCCCC/C=C\CCCCCCCC(=O)OC[C@H](CO)OC(=O)CCCCCCC/C=C\CCCCCCCC
- 2-(9Z-octadecenoyl)-glycerol (MNXM12267; chebi:73990), C21H40O4, charge 0, SMILES CCCCCCCC/C=C\CCCCCCCC(=O)OC(CO)CO
- 9-(9Z-octadecenoyloxy)-octadecanoate (MNXM163230; chebi:136282), C36H67O4, charge -1, SMILES CCCCCCCC/C=C\CCCCCCCC(=O)OC(CCCCCCCCC)CCCCCCCC(=O)[O-]

The same reaction in each source database:
- Rhea 75031: 9-hydroxy-octadecanoate + 1,2-di-(9Z-octadecenoyl)-sn-glycerol = 9-(9Z-octadecenoyloxy)-octadecanoate + 2-(9Z-octadecenoyl)-glycerol
